Pathway figure: The putative biosynthetic pathway of nocamycins
Paper: Identification of nocamycin biosynthetic gene cluster from Saccharothrix syringae NRRL B-16468 and generation of new nocamycin derivatives by manipulating gene cluster. Xuhua Mo, et al. Microb Cell Fact. 2017;16:100. PMC5466765, F4
